Text mining of the figure suggests these Homo sapiens genes: LPP, MYD88, PTGES, LIF, DUSP16, STAT2, STAT3, BAK1, HK1, IL33, MIP

Caption: Putative host signaling pathway induced by Y. pestis bacterial effectors, LPS and Lpp. TLR-2, TLR-4, CD14, and INF-γ were transcriptionally upregulated in host tissues in response to WT Y. pestis infection. Binding of TLR-4 by LPS and TLR-2 by Lpp is inferred from literature and canonical pathway databases (e.g., Biocarta). Myd88 and IRAK, which are TLR adaptor molecules, were upregulated by WT. Y. pestis, resulting in the activation of mitogen-activated protein kinases (MAPKs), three of which (Map3k6, Map3k8, and Map4k5) were transcriptionally upregulated in WT Y. pestis-infected mice based on microarray analysis results. MAPKs are known to phsophorylate and activate nemo-like kinase (Nik), which was upregulated in WT bacteria-infected mice but not in animals infected with the Δlpp mutant. Phosphorylation of Nik is known to cause activation of NF-κB, which was also transcriptionally upregulated in WT Y. pestis-infected mice. Engagement of IFN-γ to its receptor also leads to NF-κB activation via STAT 2 and 3, which were upregulated in WT Y. pestis-infected animals. NF-κB activation results in transcription of proinflammatory cytokines, which were indeed upregulated based on microarray analysis (examples are listed in the diagram). The three MAPKs that were transcriptionally upregulated based on microarray analysis are known activators of c-jun N-terminal kinases (JNK) which leads to activation of Elk-1 and AP-1 transcription factors. AP-1 is composed of c-Jun and Fos subunits, both of which were upregulated in WT infected mice. Leukemia inhibitory factor (Lif) was uniquely upregulated in mice infected with the mutant and thus is likely inhibited in the presence of lpp, as shown. Cyclin D3 (Ccnd3) was uniquely upregulated in the spleen of WT-infected mice and the lung of Δlpp mutant infected mice and leads to increased cell proliferation. Prostaglandin E synthase (Ptges), Bak1, Bcl2l1, and hexokinase 1 (Hk1) are all known to regulate apoptosis. Each of the genes encoding these proteins was differentially expressed in Δlpp mutant-infected animals, compared to those infected with WT Y. pestis. Most likely, Lpp contributes to inhibition of host cell apoptosis and modulates inflammatory responses in coordination with LPS [].
Paper: Comparative Analyses of Transcriptional Profiles in Mouse Organs Using a Pneumonic Plague Model after Infection with Wild-Type Yersinia pestis CO92 and Its Braun Lipoprotein Mutant. Cristi L. Galindo, et al. Comp Funct Genomics. 2009;2009:914762. PMC2817383, F4
Pathway figure: Putative host signaling pathway induced by Y
